EC 2.1.1.239: L-olivosyl-oleandolide 3-O-methyltransferase

Reaction catalysed:
- L-olivosyl-oleandolide + S-adenosyl-L-methionine = L-oleandrosyl-oleandolide + S-adenosyl-L-homocysteine + H(+)
Comments:
- The enzyme is involved in the biosynthesis of the macrolide antibiotic oleandomycin in Streptomyces antibioticus.
- It can also act on other monoglycosylated macrolactones, including L-rhamnosyl-erythronolide B and L-mycarosyl-erythronolide B.
Class: Transferases (EC 2.-.-.-) > Transferring one-carbon groups (EC 2.1.-.-) > Methyltransferases (EC 2.1.1.-)
Rhea reactions: L-olivosyl-oleandolide + S-adenosyl-L-methionine = L-oleandrosyl-oleandolide + S-adenosyl-L-homocysteine + H(+) (RHEA:31623)
Cofactors recorded on its proteins: Mg(2+) (1)
Pathways recorded on its proteins:
- Antibiotic biosynthesis (1)

Swiss-Prot proteins (1 in 1 organisms):
- Streptomyces antibioticus: oleY (O87833)
